Compound: C22965
KEGG compound C22965
Also called: GPI-anchor biosynthesis intermediate 3

[Properties]
- Formula: C57H104N3O39P3(R1)(R2)

[Reactions]
- C22964 + Stearoyl-CoA <=> C22965 + CoA (R13396, EC 2.3.1.-)

[Pathways]
- Glycosylphosphatidylinositol (GPI)-anchor biosynthesis (map00563)
- Metabolic pathways (map01100)

[Modules]
- GPI-anchor remodeling (M00983)

[Comment]
- Generic compound in reaction hierarchy
- R1 = fatty acyl
- R2 = protein
- Same as: G13046

[Cross-references]
- PubChem: 503268968
